Protein: NR2F1 (nuclear receptor subfamily 2 group F member 1)
Species: Homo sapiens
Database: PhosphoSitePlus regulatory sites
Protein type: DNA-binding; Nuclear receptor; Transcription factor
UniProt: P10589

Modified sites with a known effect (1):
- K396 ubiquitylation: FFVRLVGkTPIETLI | function: ubiquitination | process: transcription, altered | note: 463aa with low expression in GBM induced less ubiquitination of the transcription factor NR2F1 to increase its expression level inducing transcription of MMP2, MMP9, and VE-cadherin | PMID 37968257
